tRNA(Lys)
Type: small molecule
Organism: Homo sapiens
Identifier: CHEBI:29185

Curated causal relations that act on it:
1. CDKAL1 (Threonylcarbamoyladenosine tRNA methylthiotransferase) up-regulates the quantity of tRNA(Lys) (small molecule) by chemical modification.
  Evidence (PMID 21841312; Homo sapiens): We show that Cdkal1 is a mammalian methylthiotransferase that biosynthesizes 2-methylthio-N6-threonylcarbamoyladenosine (ms2t6A) in tRNA(Lys)(UUU) and that it is required for the accurate translation of AAA and AAG codons
2. Nucleolar ribonuclease P complex (complex: RPP25, RPP40, POP7, RPP14, POP4, RPP38, RPP30, RPP21, POP1, POP5) up-regulates the quantity of tRNA(Lys) (small molecule) by chemical modification.
  Evidence (PMID 30454648; Homo sapiens): Ribonuclease (RNase) P is a ubiquitous ribozyme that cleaves the 5' leader from precursor tRNAs. Here, we report cryo-electron microscopy structures of the human nuclear RNase P alone and in complex with tRNAVal. Human RNase P is a large ribonucleoprotein complex that contains 10 protein components and one catalytic RNA.
3. RNA Polymerase III (complex: POLR3A, POLR1C, POLR3G, CRCP, POLR3D, POLR1D, POLR2E, POLR2H, POLR2K, POLR2F, POLR2L, POLR3C, POLR3F, POLR3E, POLR3B, POLR3K, POLR3H) up-regulates the quantity of tRNA(Lys) (small molecule) by chemical modification.
  Evidence (PMID 27911719; Homo sapiens): RNAPIII is specialized for transcription of short, abundant nonprotein-coding RNA transcripts. In addition to all tRNAs, RNAPIII transcribes the 5S rRNA and other essential RNAs, including the U6 small nuclear RNA (snRNA), the snR52 small nucleolar RNA and the RNA components of the signal recognition particle (SRP1) and RNase P (RPR1)
4. Multiaminoacyl-tRNA synthetase (complex: EEF1E1, EPRS1, DARS1, IARS1, QARS1, RARS1, MARS1, AIMP1, AIMP2, KARS1, LARS1) down-regulates the quantity of tRNA(Lys) (small molecule) by chemical modification.
  Evidence (PMID 28271488; Homo sapiens): Aminoacyl-tRNA synthetases (AARSs) are essential enzymes that specifically aminoacylate one tRNA molecule by the cognate amino acid. In mammals, nine synthetases, those specific for amino acids Arg, Asp, Gln, Glu, Ile, Leu, Lys, Met and Pro, associate into a multi-aminoacyl-tRNA synthetase complex, an association which is believed to play a key role in the cellular organization of translation, but also in the regulation of the translational and nontranslational functions of these enzymes.